ketazocine
organism not stated, Comparative Toxicogenomics Database, MeSH C012395

Interactions in context:
- ketazocine binds to and results in increased activity of OPRK1 protein (PMID 226904)
